5-hexyloxy-3',4'-dihydroxy-6,7-dimethoxyflavone 4'-phosphate
Rattus norvegicus, Comparative Toxicogenomics Database, MeSH C058691

5-hexyloxy-3',4'-dihydroxy-6,7-dimethoxyflavone 4'-phosphate analog results in decreased activity of protein:
- Alox5 (PMID 2724698)
